Pathway figure: NAD+ metabolism at the host–virus interface
Paper: NAD+ metabolism at the host–virus interface. Prince Jhandai, et al. J Gen Virol. 2026;107(6). PMC13292451, F1
Text mining of the figure suggests these Homo sapiens genes: KMO, KYNU, QPRT, NADK, NAPRT, NMNAT2, NMNAT3, NMNAT1, NAMPT, NNMT

Caption: Overview of NAD+ metabolism. NAD+ is synthesized via three major pathways: the de novo (kynurenine) pathway, the Preiss–Handler pathway and the salvage pathway. In these pathways, intermediates including NAMN and NMN are generated from tryptophan, nicotinic acid and nicotinamide riboside by various enzymes and then are converted to NAD+ by NMNATs and/or NADS. NAD+ can be phosphorylated to NADP+ and reduced to NADPH or regenerated from NAM via NAMPT. Excess NAM may be methylated by NNMT for excretion. Abbreviations: ACMS, α-amino β-carboxymuconate ε-semialdehyde; NAMN, nicotinate mononucleotide; NAAD, nicotinate adenine dinucleotide; NAM, nicotinamide; NMN, nicotinamide mononucleotide; IDO, indoleamine 2,3-dioxygenase; KMO, kynurenine 3-monooxygenase; KYNU, kynureninase; 3-HAO, 3-hydroxyanthranilate 3,4-dioxygenase; QPRT, quinolinate phosphoribosyltransferase; NAPRT, nicotinic acid phosphoribosyltransferase; NMNAT1-3, nicotinamide mononucleotide adenylyltransferase 1–3; NADS, NAD+ synthetase; NADK, NAD kinase; NAMPT, nicotinamide phosphoribosyltransferase; NNMT, nicotinamide N-methyltransferase
